Regulon: GguR regulon
Species: Burkholderia cepacia AMMD
Database: RegPrecise 3
Biological process: Glucarate utilization; Galactarate utilization
Regulator family: GntR/Others
Regulator locus tag: Bamb_1043
Regulog: GguR - Burkholderia
Regulator type: Transcription factor
Size: 17 genes in 10 operons
Method: comparative genomics reconstruction; positions are relative to the first gene's start codon

Regulated operons:
Operon exuT-agl-omp
  Site: CAGTCGTCAGATAACGT at -106 (score 4.9)
  exuT (Bamb_3566): Hexuronate transporter, MFS family
  agl (Bamb_3565): Alpha-glucosidase (EC 3.2.1.20)
  omp (Bamb_3564): Outer membrane porin protein 32 precursor
Operon pgl
  Site: ATGTAGTACGACGACGT at -73 (score 4.6)
  pgl (Bamb_4904): Polygalacturonase (EC 3.2.1.15)
Operon kgsD
  Sites: ACGTCGTCGTATGACAT at -240 (score 5.2); ATGTCGTCGGCAGACAT at -71 (score 4.1)
  kgsD (Bamb_4679): Alpha-ketoglutaric semialdehyde dehydrogenase (EC 1.2.1.26)
Operon gguR
  Site: CAGTCGTCGGATGACTT at -107 (score 5.2)
  gguR (Bamb_1043): Predicted D-glucarate or D-galactorate utilization regulator, GntR family
Operon garD
  Sites: ATGTCATCGTACAACGA at -153 (score 4.8); ATGTCGTATGATGACTA at -48 (score 4.9)
  garD (Bamb_4675): D-galactarate dehydratase (EC 4.2.1.42)
Operon gudD
  Site: AAGTCATCCGACGACTG at -270 (score 5.2)
  gudD (Bamb_1041): Glucarate dehydratase (EC 4.2.1.40)
Operon uxuP-uxuQ-uxuM-uxuF2-mcp
  Site: CAGTCATCCTATGACGA at -341 (score 4.7)
  uxuP (Bamb_6123): Predicted glucuronate /galacturonate TRAP-type transporter, periplasmic component
  uxuQ (Bamb_6124): Predicted glucuronate /galacturonate TRAP-type transporter, small permease component
  uxuM (Bamb_6125): Predicted glucuronate /galacturonate TRAP-type transporter, large permease component
  uxuF2 (Bamb_6126): Predicted uronate lactonase, PF10282 family
  mcp (Bamb_6127): methyl-accepting chemotaxis sensory transducer
Operon kdgD
  Sites: TAGTCATCATACGACAT at -207 (score 4.9); TCGTTGTACGATGACAT at -102 (score 4.8)
  kdgD (Bamb_4676): 5-dehydro-4-deoxyglucarate dehydratase (EC 4.2.1.41)
Operon gudP
  Site: ATGTCTGCCGACGACAT at -140 (score 4.1)
  gudP (Bamb_4680): D-glucarate permease
Operon gguT-uxuF
  Site: ATGTCATACGACGACAT at -86 (score 5.3)
  gguT (Bamb_2220): Predicted hexarate transporter
  uxuF (Bamb_2221): Predicted uronate lactonase, PF10282 family
